Reaction: NADH (MNXM10) + menaquinone-12 (MNXM19278) + H(+) (MNXM1) = menaquinol-12 (MNXM12231) + NAD(+) (MNXM8)
Mass and charge balanced.
Compounds:
- NADH (MNXM10; chebi:57945), C21H27N7O14P2, charge -2, SMILES NC(=O)C1=CN([C@@H]2O[C@H](COP(=O)([O-])OP(=O)([O-])OC[C@H]3O[C@@H](N4C=NC5=C4N=CN=C5N)[C@H](O)[C@@H]3O)[C@@H](O)[C@H]2O)C=CC1
- menaquinone-12 (MNXM19278; metacycM:CPD-9722), C71H104O2, charge 0, SMILES CC(C)=CCC/C(C)=C/CC/C(C)=C/CC/C(C)=C/CC/C(C)=C/CC/C(C)=C/CC/C(C)=C/CC/C(C)=C/CC/C(C)=C/CC/C(C)=C/CC/C(C)=C/CC/C(C)=C/CC1=C(C)C(=O)C2=C(C=CC=C2)C1=O
- H(+) (MNXM1; mnx:PROTON), H, charge 1, SMILES [H+]
- menaquinol-12 (MNXM12231; chebi:84550), C71H106O2, charge 0, SMILES CC(C)=CCC/C(C)=C/CC/C(C)=C/CC/C(C)=C/CC/C(C)=C/CC/C(C)=C/CC/C(C)=C/CC/C(C)=C/CC/C(C)=C/CC/C(C)=C/CC/C(C)=C/CC/C(C)=C/CC1=C(C)C(O)=C2C=CC=CC2=C1O
- NAD(+) (MNXM8; chebi:57540), C21H26N7O14P2, charge -1, SMILES NC(=O)C1=CC=C[N+]([C@@H]2O[C@H](COP(=O)([O-])OP(=O)([O-])OC[C@H]3O[C@@H](N4C=NC5=C4N=CN=C5N)[C@H](O)[C@@H]3O)[C@@H](O)[C@H]2O)=C1

The same reaction in each source database:
- ModelSEED: NADH + H+ + MK-12 = NAD + MKH2-12

Names: quinone reductase; DT-diaphorase; NAD(P)H dehydrogenase; NAD(P)H dehydrogenase (quinone); NAD(P)H menadione reductase; NAD(P)H-quinone dehydrogenase; NAD(P)H-quinone oxidoreductase; NAD(P)H2 dehydrogenase (quinone); NAD(P)H: (quinone-acceptor)oxidoreductase; NAD(P)H: menadione oxidoreductase; NAD(P)H:(quinone-acceptor) oxidoreductase; NAD(P)H:quinone oxidoreductase; NADH-menadione reductase; NQO1; NQOR-RXN.c.metaexp.CPD-12129_CPD-9722_NAD_NADH; QR1; dehydrogenase, reduced nicotinamide adenine dinucleotide (phosphate, quinone); diaphorase; flavoprotein NAD(P)H-quinone reductase; menadione oxidoreductase; menadione reductase; naphthoquinone reductase; p-benzoquinone reductase; phylloquinone reductase; reduced NAD(P)H dehydrogenase; reduced nicotinamide-adenine dinucleotide (phosphate) dehydrogenase; viologen accepting pyridine nucleotide oxidoreductase; vitamin K reductase; vitamin-K reductase; NQOR-RXN.d.metaexp.CPD-12129_CPD-9722_NAD_NADH
EC numbers: 1.6.5.2 (NAD(P)H dehydrogenase (quinone))
Source identifiers: ModelSEED rxn36821, ModelSEED rxn36899
MetaNetX MNXR182061
